Pathway figure: An unorthodox A
Paper: A Specialized Citric Acid Cycle Requiring Succinyl-Coenzyme A (CoA):Acetate CoA-Transferase (AarC) Confers Acetic Acid Resistance on the Acidophile Acetobacter aceti    . Elwood A. Mullins, et al. J Bacteriol. 2008 Jul;190(14):4933-4940. PMC2447011, F4
Text mining of the figure suggests these Homo sapiens genes: PTCRA, WDTC1

Caption: An unorthodox A. aceti CAC oxidizes acetate. The gray arrows indicate CAC genes that are not found in a draft A. aceti 1023 genome sequence (Kappock et al., unpublished). Each has a functional replacement. Using periplasmic dehydrogenases, A. aceti produces large quantities of acetic acid from ethanol and must contend with a constant influx of the former. Together with a complete oxidative phosphorylation pathway, this variant CAC functions in the eight-electron oxidation of acetic acid: CH3COOH + 2 O2 → 2 CO2 + 2 H2O. This pathway skips AckA, Acs, and SCS (sucCD), the only steps that would be directly influenced by cytoplasmic nucleotide pools, and reduces the number of enzymes that have free CoA substrates from two to one. The initial electron acceptors, two NAD+, one FAD, and one ubiquinone (presumed to be Q9 in A. aceti), would give a lower energy yield than a canonical CAC but have an additional irreversible step, the Mqo-mediated quinone reduction. Genes for the glyoxylate shunt enzymes isocitrate lyase and malate synthase are not found in A. aceti 1023.
